Different signalling pathway targets already used for interventions to reverse immunosenescence
Intracellular signalling pathways: targets to reverse immunosenescence. T. Fulop, et al. Clin Exp Immunol. 2017 Jan;187(1):35-43. PMC5167019, F1

Different signalling pathway targets already used for interventions to reverse immunosenescence. Immune cells use receptor‐mediated signalling pathways to respond to their ligands. With ageing, the changes in the signalling pathways may lead to changes in immune cell functions of the innate and the adaptive immune response. To improve the functioning of the immune cells with ageing, these signalling pathways seem to be good targets. The main targets used in various studies in vitro (*) and in vivo (†) are indicated. ? Suggests that other possible targets not yet explored in the context of immunosenescence.
